hsa-miR-376a-3p
Homo sapiens, DIANA-TarBase

Experimentally supported targets (94):
ABI3BP ADAM9 ADIPOR2 ANKRD13C ATP6AP2 BLTP1 BMP2K CA5B CALM1 CAPZA1 CCNI CCNT2 CCT3 CEP350 CIRSR CLTC COL3A1 COL6A3 CPED1 CREB1 CTNND1 CUL3 DDI2 DDX3Y DHX15
DIS3L DNER EIF2S1 EIF3L EIF4B ELK3 ENPP2 ERO1B EXOSC2 GNL1 GON4L HAPSTR1 HNRNPA0 KBTBD8 KDM1A KIF5C MAPRE1 MAT2A MSN MT2A MYH9 MYO1C NAP1L1 NBPF10 NOTCH2
NSD1 NUDT21 PDE4DIP PEG3 PHACTR1 PLXNB1 POGZ PPFIA1 PPP1R12A PRC1 PRSS23 PTP4A1 PUM2 RALGAPB RC3H2 RIPK2 ROCK2 RPL13A SEC23IP SEPTIN11 SEZ6L SIL1 SKA2 SLC25A3 SLC31A1
SMURF1 SON STARD13 TACO1 TERF2IP TNRC6B TOP2B TPP2 UBR5 UGP2 VIRMA WASHC4 WDR20 WDR46 YARS1 YLPM1 YPEL5 YWHAB ZFC3H1
